# PTPRD
Type: protein
Organism: Homo sapiens
Identifier: P23468
Protein name: Receptor-type tyrosine-protein phosphatase delta

Curated causal relations that act on it:
1. LRFN5 (Leucine-rich repeat and fibronectin type-III domain-containing protein 5) up-regulates the activity of PTPRD by binding.
  Evidence (PMID 27225731; Homo sapiens, neuron): SALM5 trans-synaptically interacts with LAR-RPTPs in a splicing-dependent manner to regulate synapse development. we identified LAR-RPTPs as novel ligands of SALM5 that mediates SALM5-dependent presynaptic differentiation in a splicing-dependent manner. Our data indicate that SALM5 interacts with all three known LAR-RPTPs—LAR, PTPδ, and PTPσ (Fig. 1).